Caption: Schematic diagram illustrating the effects of roscovitine. Optic nerve crush increases calcium influx and activates the calpain signaling pathway, which then activates Cdk5 through a mechanism involving P35/P25. Activation of Cdk5 causes abnormal phosphorylation of tau, leading to the death of the RGCs. Roscovitine reduces the degree of activation of Cdk5 and decreases the abnormal phosphorylation. Cdk5 is also associated with excitotoxicity, and roscovitine may decrease calcium influx through a mechanism involving excitotoxicity. In addition, roscovitine may block some calcium channels and thereby suppress the calpain signaling pathway.
Paper: Roscovitine, a Cyclin-Dependent Kinase-5 Inhibitor, Decreases Phosphorylated Tau Formation and Death of Retinal Ganglion Cells of Rats after Optic Nerve Crush. Takahisa Hirokawa, et al. Int J Mol Sci. 2021 Aug;22(15):8096. PMC8347789, F7
Pathway figure: Roscovitine, a Cyclin-Dependent Kinase-5 Inhibitor, Decreases Phosphorylated Tau Formation and Death of Retinal Ganglion Cells of Rats after Optic Nerve Crush
